Reversal of chemotherapy resistance in gastric cancer with traditional Chinese medicine as sensitizer: potential mechanism of action
Reversal of chemotherapy resistance in gastric cancer with traditional Chinese medicine as sensitizer: potential mechanism of action. Chencong Zhou, et al. Front Oncol. 2025;15(NA). PMC11882405, F8

The MAPK signaling pathway

Text mining of the figure suggests these Homo sapiens genes: GRB2, ESRRG, FAS, BID, BAD, KSR1
